GYS2 (Homo sapiens): relations recorded in KEGG
These relations were computed from reaction records, so a cited paper may support only one of the underlying steps.

GYS2 catalyses a step that follows the step catalysed by ALG5; GALT; UGCG.
GYS2 catalyses a step that precedes the step catalysed by A4GALT; ABO; AK3; ALG13; ALG14; ALG5; B3GALNT1; B3GALT4; B3GALT5; B3GNT5; B3GNT6; B4GALNT1; B4GALT3; B4GALT6; C1GALT1; CHPF2; CHSY1; CSGALNACT2; DPM2; ENTPD3; ENTPD5; EXT1; EXTL1; EXTL3; GALC.
GYS2 catalyses a step that precedes the step catalysed by GALNT4; GBGT1; GCNT1; GCNT3; GCNT4; GLB1; MGAT1; MGAT2; MGAT3; MGAT4B; MGAT4C; MGAT5; PFKP; PIGA; PIGC; PIGH; PIGP; PIGQ; PIGY; PLOD3; PNPT1; RRM1 [PMID 8602861, 9857012, 14729598, 15238248]; UGCG; UGT8.